# Meromycolic acid biosynthesis, initiation and elongation FAS II (KasA)
KEGG module M00885
Class: Pathway modules > Lipid metabolism > Fatty acid metabolism

Reaction steps
1) Acetyl-CoA => Malonyl-CoA. ATP + Acetyl-CoA + HCO3- <=> ADP + Orthophosphate + Malonyl-CoA (R00742, EC 6.4.1.2); catalysed by acetyl-CoA/propionyl-CoA/long-chain acyl-CoA carboxylase, biotin carboxylase, biotin carboxyl carrier protein (bccA, pccA, K11263), acetyl-CoA/propionyl-CoA carboxylase carboxyl transferase subunit (accD6, K18472).
2) Malonyl-CoA + Acyl-carrier protein => Malonyl-[acyl-carrier protein]. Malonyl-CoA + Acyl-carrier protein <=> CoA + Malonyl-[acyl-carrier protein] (R01626, EC 2.3.1.39, 2.3.1.85, 2.3.1.86); catalysed by [acyl-carrier-protein] S-malonyltransferase (fabD, MCAT, K00645). Genes: human MCAT; budding yeast MCT1; Arabidopsis EMB3147; E. coli fabD.
3) Long-chain acyl-CoA + Malonyl-[acyl-carrier protein] => Long-chain 3-oxoacyl-[acyl-carrier protein]. Long-chain acyl-CoA + Malonyl-[acyl-carrier protein] <=> Long-chain 3-oxoacyl-[acyl-carrier protein] + CoA + CO2 (R13257, EC 2.3.1.301); catalysed by mycobacterial beta-ketoacyl-[acyl-carrier protein] synthase III (mtfabH, K11608).
4) From the product of step 2: Long-chain acyl-[acyl-carrier protein] + Malonyl-[acyl-carrier protein] => Long-chain 3-oxoacyl-[acyl-carrier protein]. Long-chain acyl-[acyl-carrier protein] + Malonyl-[acyl-carrier protein] <=> Long-chain 3-oxoacyl-[acyl-carrier protein] + CO2 + Acyl-carrier protein (R13258, EC 2.3.1.293); catalysed by meromycolic acid 3-oxoacyl-[acyl-carrier protein] synthase I (kasA, K11609).
5) Long-chain 3-oxoacyl-[acyl-carrier protein] => Long-chain (3R)-3-hydroxyacyl-[acyl-carrier protein]. Long-chain (3R)-3-hydroxyacyl-[acyl-carrier protein] + NADP+ <=> Long-chain 3-oxoacyl-[acyl-carrier protein] + NADPH + H+ (R13259, EC 1.1.1.-); catalysed by meromycolic acid 3-oxoacyl-[acyl-carrier protein] reductase (mabA, K11610).
6) Long-chain (3R)-3-hydroxyacyl-[acyl-carrier protein] => Long-chain trans-2-enoyl-[acyl-carrier protein]. Long-chain (3R)-3-hydroxyacyl-[acyl-carrier protein] <=> Long-chain trans-2-enoyl-[acyl-carrier protein] + H2O (R13260, EC 4.2.1.-); catalysed by meromycolic acid (3R)-3-hydroxyacyl-[acyl-carrier protein] dehydratase HadA (hadA, K27071), meromycolic acid (3R)-3-hydroxyacyl-[acyl-carrier protein] dehydratase HadB (hadB, K27072), meromycolic acid (3R)-3-hydroxyacyl-[acyl-carrier protein] dehydratase HadAB (hadAB, K27689).
7) Long-chain trans-2-enoyl-[acyl-carrier protein] => Long-chain acyl-[acyl-carrier protein]. Long-chain acyl-[acyl-carrier protein] + NAD+ <=> Long-chain trans-2-enoyl-[acyl-carrier protein] + NADH + H+ (R13261, EC 1.3.1.118); catalysed by meromycolic acid enoyl-[acyl-carrier protein] reductase (inhA, K11611).
8) From the product of step 2: Very-long-chain acyl-[acyl-carrier protein] + Malonyl-[acyl-carrier protein] => Very-long-chain 3-oxoacyl-[acyl-carrier protein]. Very-long-chain acyl-[acyl-carrier protein] + Malonyl-[acyl-carrier protein] <=> Very-long-chain 3-oxoacyl-[acyl-carrier protein] + CO2 + Acyl-carrier protein (R13262, EC 2.3.1.293); catalysed by meromycolic acid 3-oxoacyl-[acyl-carrier protein] synthase I (kasA, K11609).
9) Very-long-chain 3-oxoacyl-[acyl-carrier protein] => Very-long-chain (3R)-3-hydroxyacyl-[acyl-carrier protein]. Very-long-chain (3R)-3-hydroxyacyl-[acyl-carrier protein] + NADP+ <=> Very-long-chain 3-oxoacyl-[acyl-carrier protein] + NADPH + H+ (R13263, EC 1.1.1.-); catalysed by meromycolic acid 3-oxoacyl-[acyl-carrier protein] reductase (mabA, K11610).
10) Very-long-chain (3R)-3-hydroxyacyl-[acyl-carrier protein] => Very-long-chain trans-2-enoyl-[acyl-carrier protein]. Very-long-chain (3R)-3-hydroxyacyl-[acyl-carrier protein] <=> Very-long-chain trans-2-enoyl-[acyl-carrier protein] + H2O (R13264, EC 4.2.1.-); catalysed by meromycolic acid (3R)-3-hydroxyacyl-[acyl-carrier protein] dehydratase HadA (hadA, K27071), meromycolic acid (3R)-3-hydroxyacyl-[acyl-carrier protein] dehydratase HadB (hadB, K27072), meromycolic acid (3R)-3-hydroxyacyl-[acyl-carrier protein] dehydratase HadAB (hadAB, K27689).
11) Very-long-chain trans-2-enoyl-[acyl-carrier protein] => Very-long-chain acyl-[acyl-carrier protein]. Very-long-chain acyl-[acyl-carrier protein] + NAD+ <=> Very-long-chain trans-2-enoyl-[acyl-carrier protein] + NADH + H+ (R13265, EC 1.3.1.118); catalysed by meromycolic acid enoyl-[acyl-carrier protein] reductase (inhA, K11611).
12) From the product of step 2: Ultra-long-chain mono-unsaturated acyl-[acyl-carrier protein] + Malonyl-[acyl-carrier protein] => Ultra-long-chain mono-unsaturated 3-oxo-fatty acyl-[acyl-carrier protein]. Ultra-long-chain mono-unsaturated acyl-[acyl-carrier protein] + Malonyl-[acyl-carrier protein] <=> Ultra-long-chain mono-unsaturated 3-oxo-fatty acyl-[acyl-carrier protein] + CO2 + Acyl-carrier protein (R13266, EC 2.3.1.293); catalysed by meromycolic acid 3-oxoacyl-[acyl-carrier protein] synthase I (kasA, K11609).
13) Ultra-long-chain mono-unsaturated 3-oxo-fatty acyl-[acyl-carrier protein] => Ultra-long-chain mono-unsaturated (3R)-3-hydroxyacyl-[acyl-carrier protein]. Ultra-long-chain mono-unsaturated (3R)-3-hydroxyacyl-[acyl-carrier protein] + NADP+ <=> Ultra-long-chain mono-unsaturated 3-oxo-fatty acyl-[acyl-carrier protein] + NADPH + H+ (R13267, EC 1.1.1.-); catalysed by meromycolic acid 3-oxoacyl-[acyl-carrier protein] reductase (mabA, K11610).
14) Ultra-long-chain mono-unsaturated (3R)-3-hydroxyacyl-[acyl-carrier protein] => Ultra-long-chain mono-unsaturated trans-2-enoyl-[acyl-carrier protein]. Ultra-long-chain mono-unsaturated (3R)-3-hydroxyacyl-[acyl-carrier protein] <=> Ultra-long-chain mono-unsaturated trans-2-enoyl-[acyl-carrier protein] + H2O (R13268, EC 4.2.1.-); catalysed by meromycolic acid (3R)-3-hydroxyacyl-[acyl-carrier protein] dehydratase HadA (hadA, K27071), meromycolic acid (3R)-3-hydroxyacyl-[acyl-carrier protein] dehydratase HadB (hadB, K27072), meromycolic acid (3R)-3-hydroxyacyl-[acyl-carrier protein] dehydratase HadAB (hadAB, K27689).
15) Ultra-long-chain mono-unsaturated trans-2-enoyl-[acyl-carrier protein] => Ultra-long-chain mono-unsaturated acyl-[acyl-carrier protein]. Ultra-long-chain mono-unsaturated acyl-[acyl-carrier protein] + NAD+ <=> Ultra-long-chain mono-unsaturated trans-2-enoyl-[acyl-carrier protein] + NADH + H+ (R13269, EC 1.3.1.118); catalysed by meromycolic acid enoyl-[acyl-carrier protein] reductase (inhA, K11611).

Required orthologs, block by block
1) acyl carrier protein (acpP, acpM, K02078)
2) complex of acetyl-CoA/propionyl-CoA/long-chain acyl-CoA carboxylase, biotin carboxylase, biotin carboxyl carrier protein (bccA, pccA, K11263) + acetyl-CoA/propionyl-CoA carboxylase carboxyl transferase subunit (accD6, K18472)
3) [acyl-carrier-protein] S-malonyltransferase (fabD, MCAT, K00645)
4) mycobacterial beta-ketoacyl-[acyl-carrier protein] synthase III (mtfabH, K11608)
5) complex of meromycolic acid 3-oxoacyl-[acyl-carrier protein] synthase I (kasA, K11609) + meromycolic acid 3-oxoacyl-[acyl-carrier protein] reductase (mabA, K11610) + [[complex of meromycolic acid (3R)-3-hydroxyacyl-[acyl-carrier protein] dehydratase HadA (hadA, K27071) + meromycolic acid (3R)-3-hydroxyacyl-[acyl-carrier protein] dehydratase HadB (hadB, K27072)] or meromycolic acid (3R)-3-hydroxyacyl-[acyl-carrier protein] dehydratase HadAB (hadAB, K27689)] + meromycolic acid enoyl-[acyl-carrier protein] reductase (inhA, K11611)

Logical definition
K02078 K11263+K18472 K00645 K11608 K11609+K11610+(K27071+K27072,K27689)+K11611

Organisms with the complete set
  190 genomes: Bacteria 190
  Including Mycobacterium tuberculosis H37Rv, Mycobacterium tuberculosis H37Rv, Mycobacterium tuberculosis CDC1551, Mycobacterium tuberculosis H37Ra, Mycobacterium tuberculosis F11, Mycobacterium tuberculosis KZN 1435

Pathways
  Mycolic acid biosynthesis (map00074)
  Metabolic pathways (map01100)

Reaction modules
  RM021  Fatty acid synthesis using malonyl-CoA

References
  Takayama K et al. Pathway to synthesis and processing of mycolic acids in Mycobacterium tuberculosis. Clin Microbiol Rev 18:81-101 (2005) doi:10.1128/CMR.18.1.81-101.2005
  Gago G et al. Fatty acid biosynthesis in actinomycetes. FEMS Microbiol Rev 35:475-97 (2011) doi:10.1111/j.1574-6976.2010.00259.x
  Marrakchi H et al. Mycolic acids: structures, biosynthesis, and beyond. Chem Biol 21:67-85 (2014) doi:10.1016/j.chembiol.2013.11.011
  Cantaloube S et al. The Mycobacterium tuberculosis FAS-II dehydratases and methyltransferases define  the specificity of the mycolic acid elongation complexes. PLoS One 6:e29564 (2011) doi:10.1371/journal.pone.0029564
  Sacco E et al. The missing piece of the type II fatty acid synthase system from Mycobacterium tuberculosis. Proc Natl Acad Sci U S A 104:14628-33 (2007) doi:10.1073/pnas.0704132104
